An enzyme

## Reaction
- GDP-mannose + heteroglycan = GDP + 2(or 3)-alpha-D-mannosyl-heteroglycan

## Reactions in KEGG
- GDP-mannose + Heteroglycan <=> GDP + 2-alpha-D-Mannosylheteroglycan (R03768)
- GDP-mannose + Heteroglycan <=> GDP + 3-alpha-D-Mannosylheteroglycan (R03769)

## Substrates
- GDP-mannose; heteroglycan

## Products
- GDP; 2-alpha-D-mannosyl-heteroglycan; 3-alpha-D-mannosyl-heteroglycan

This enzyme is heteroglycan alpha-mannosyltransferase.
EC 2.4.1.48
Class: Transferases > Glycosyltransferases > Hexosyltransferases
Systematic name: GDP-mannose:heteroglycan 2-(or 3-)-alpha-D-mannosyltransferase
Also called: GDP mannose alpha-mannosyltransferase; guanosine diphosphomannose-heteroglycan alpha-mannosyltransferase

## Comment
- The acceptor is a heteroglycan primer containing mannose, galactose and xylose. 1,2- and 1,3-mannosyl bonds are formed.

## History
- EC 2.4.1.48 created 1972

## References
- Garancis JC et al. Mannosyl transfer in Cryptococcus laurentii. J Biol Chem 245:3945-55 (1970) PMID:5492958
